Dietary Fats (part 13 of 22)
Rattus norvegicus, Comparative Toxicogenomics Database, MeSH D004041

- Metformin inhibits the reaction [[[Streptozocin co-treated with Dietary Fats] affects cholesterol metabolic process] which results in decreased abundance of Cholesterol, HDL], in Blood (PMID 33021114)
- Metformin inhibits the reaction [[[Streptozocin co-treated with Dietary Fats] affects cholesterol metabolic process] which results in increased abundance of Cholesterol], in Blood (PMID 33021114)
- Metformin inhibits the reaction [[[Streptozocin co-treated with Dietary Fats] affects cholesterol metabolic process] which results in increased abundance of Cholesterol, LDL], in Blood (PMID 33021114)
- nerolidol inhibits the reaction [[[Dietary Fats co-treated with Streptozocin] affects cholesterol metabolic process] which results in decreased abundance of Cholesterol, HDL], in Serum (PMID 36169646)
- nerolidol inhibits the reaction [[[Dietary Fats co-treated with Streptozocin] affects cholesterol metabolic process] which results in increased abundance of Cholesterol], in Serum (PMID 36169646)
- nerolidol inhibits the reaction [[[Dietary Fats co-treated with Streptozocin] affects cholesterol metabolic process] which results in increased abundance of Cholesterol, LDL], in Serum (PMID 36169646)
- oligochitosan analog inhibits the reaction [[Dietary Fats affects cholesterol metabolic process] which results in decreased abundance of Cholesterol, HDL], in Serum (PMID 39577827)
- oligochitosan analog inhibits the reaction [[Dietary Fats affects cholesterol metabolic process] which results in increased abundance of Cholesterol], in Feces (PMID 39577827)
- oligochitosan analog inhibits the reaction [[Dietary Fats affects cholesterol metabolic process] which results in increased abundance of Cholesterol], in Serum (PMID 39577827)
- oligochitosan analog inhibits the reaction [[Dietary Fats affects cholesterol metabolic process] which results in increased abundance of Cholesterol, LDL], in Serum (PMID 39577827)
- Permethrin promotes the reaction [[Dietary Fats affects cholesterol metabolic process] which results in decreased abundance of Cholesterol, HDL], in Plasma (PMID 34224971)
- Permethrin promotes the reaction [[Dietary Fats affects cholesterol metabolic process] which results in increased abundance of Cholesterol], in Plasma (PMID 34224971)
- Permethrin promotes the reaction [[Dietary Fats affects cholesterol metabolic process] which results in increased abundance of Cholesterol, LDL], in Plasma (PMID 34224971)
- Phosphocreatine inhibits the reaction [[Dietary Fats affects cholesterol metabolic process] which results in increased abundance of Cholesterol], in Serum (PMID 37648050)
- Phosphocreatine inhibits the reaction [[Dietary Fats affects cholesterol metabolic process] which results in increased abundance of Cholesterol, LDL], in Serum (PMID 37648050)
- Quercetin inhibits the reaction [[[Streptozocin co-treated with Dietary Fats] affects cholesterol metabolic process] which results in decreased abundance of Cholesterol, HDL], in Blood (PMID 33021114)
- Quercetin inhibits the reaction [[[Streptozocin co-treated with Dietary Fats] affects cholesterol metabolic process] which results in increased abundance of Cholesterol], in Blood (PMID 33021114)
- Quercetin inhibits the reaction [[[Streptozocin co-treated with Dietary Fats] affects cholesterol metabolic process] which results in increased abundance of Cholesterol, LDL], in Blood (PMID 33021114)
- Quercetin promotes the reaction [crocin inhibits the reaction [[[Streptozocin co-treated with Dietary Fats] affects cholesterol metabolic process] which results in decreased abundance of Cholesterol, HDL]], in Blood (PMID 33021114)
- Quercetin promotes the reaction [crocin inhibits the reaction [[[Streptozocin co-treated with Dietary Fats] affects cholesterol metabolic process] which results in increased abundance of Cholesterol]], in Blood (PMID 33021114)
- SB 269970 inhibits the reaction [4-(2-methylthiophenyl)-N-(1,2,3,4-tetrahydronaphthalen-1-yl)-1-piperazinehexanamide inhibits the reaction [Dietary Fats promotes the reaction [[Isoproterenol affects cholesterol metabolic process] which results in increased abundance of Cholesterol]]], in Serum (PMID 32329363)
- SB 269970 inhibits the reaction [4-(2-methylthiophenyl)-N-(1,2,3,4-tetrahydronaphthalen-1-yl)-1-piperazinehexanamide inhibits the reaction [Dietary Fats promotes the reaction [[Isoproterenol affects cholesterol metabolic process] which results in increased abundance of Cholesterol, LDL]]], in Serum (PMID 32329363)
- SB 269970 inhibits the reaction [4-(2-methylthiophenyl)-N-(1,2,3,4-tetrahydronaphthalen-1-yl)-1-piperazinehexanamide inhibits the reaction [Isoproterenol promotes the reaction [[Dietary Fats affects cholesterol metabolic process] which results in increased abundance of Cholesterol, LDL]]], in Serum (PMID 32329363)
- SB 269970 inhibits the reaction [Dietary Fats promotes the reaction [[Isoproterenol affects cholesterol metabolic process] which results in increased abundance of Cholesterol]], in Serum (PMID 32329363)
- SB 269970 inhibits the reaction [Dietary Fats promotes the reaction [[Isoproterenol affects cholesterol metabolic process] which results in increased abundance of Cholesterol, LDL]], in Serum (PMID 32329363)
- SB 269970 inhibits the reaction [Isoproterenol promotes the reaction [[Dietary Fats affects cholesterol metabolic process] which results in increased abundance of Cholesterol, LDL]], in Serum (PMID 32329363)
- [Sevoflurane co-treated with Dietary Fats] affects cholesterol metabolic process, in Plasma (PMID 35174938)
- [[Sevoflurane co-treated with Dietary Fats] affects cholesterol metabolic process] which results in increased abundance of Cholesterol, in Plasma (PMID 35174938)
- Simvastatin inhibits the reaction [[Dietary Fats affects cholesterol metabolic process] which results in increased abundance of Cholesterol], in Liver (PMID 33383043, 39536891)
- Simvastatin inhibits the reaction [[Dietary Fats affects cholesterol metabolic process] which results in increased abundance of Cholesterol], in Plasma (PMID 33596472)
- Simvastatin inhibits the reaction [[Dietary Fats affects cholesterol metabolic process] which results in increased abundance of Cholesterol], in Serum (PMID 39536891)
- Simvastatin inhibits the reaction [[Dietary Fats affects cholesterol metabolic process] which results in increased abundance of Cholesterol, LDL], in Serum (PMID 39536891)
- [Streptozocin co-treated with Dietary Fats] affects cholesterol metabolic process, in Serum (PMID 37054934)
- [Streptozocin co-treated with Dietary Fats] affects cholesterol metabolic process, in Plasma (PMID 36999408)
- [Streptozocin co-treated with Dietary Fats] affects cholesterol metabolic process, in Blood (PMID 33021114)
- [[Streptozocin co-treated with Dietary Fats] affects cholesterol metabolic process] which results in decreased abundance of Cholesterol, HDL, in Blood (PMID 33021114)
- [[Streptozocin co-treated with Dietary Fats] affects cholesterol metabolic process] which results in increased abundance of Cholesterol, in Serum (PMID 37054934)
- [[Streptozocin co-treated with Dietary Fats] affects cholesterol metabolic process] which results in increased abundance of Cholesterol, in Blood (PMID 33021114)
- [[Streptozocin co-treated with Dietary Fats] affects cholesterol metabolic process] which results in increased abundance of Cholesterol, LDL, in Serum (PMID 37054934)
- [[Streptozocin co-treated with Dietary Fats] affects cholesterol metabolic process] which results in increased abundance of Cholesterol, LDL, in Blood (PMID 33021114)
- Diazinon inhibits the reaction [Dietary Fats results in increased cholinesterase activity], in Plasma (PMID 30359674)
- Dietary Fats results in increased cholinesterase activity, in Plasma (PMID 30359674)
- 7,3'-dihydroxy-4'-methoxyisoflavone inhibits the reaction [[[Dietary Fats co-treated with Streptozocin] affects glomerular basement membrane development] which results in increased collagen fibril organization], in Kidney (PMID 31726037)
- Atorvastatin inhibits the reaction [[Fructose co-treated with Dietary Fats] results in increased collagen fibril organization], in Kidney (PMID 32259528)
- Atorvastatin promotes the reaction [dapagliflozin inhibits the reaction [[Dietary Fats co-treated with Fructose] results in increased collagen fibril organization]], in Kidney (PMID 34939712)
- bisacurone inhibits the reaction [[Dietary Sugars co-treated with Dietary Fats co-treated with Streptozocin] results in increased collagen fibril organization], in Kidney (PMID 36510688)
- [bisphenol A co-treated with Dietary Fats] results in increased collagen fibril organization, in Liver (PMID 36466761)
- bisphenol A diglycidyl ether inhibits the reaction [caryophyllene inhibits the reaction [[Dietary Fats co-treated with Fructose] results in increased collagen fibril organization]], in Aorta (PMID 30343038)
- caryophyllene inhibits the reaction [[Dietary Fats co-treated with Fructose] results in increased collagen fibril organization], in Aorta (PMID 30343038)
- chebulagic acid inhibits the reaction [[Dietary Fats co-treated with Streptozocin] results in increased collagen fibril organization], in Liver (PMID 34470562)
- [dapagliflozin co-treated with Atorvastatin] inhibits the reaction [[Fructose co-treated with Dietary Fats] results in increased collagen fibril organization], in Kidney (PMID 32259528)
- dapagliflozin inhibits the reaction [[Dietary Fats co-treated with Fructose] results in increased collagen fibril organization], in Kidney (PMID 34939712)
- dapagliflozin inhibits the reaction [[Dietary Fats co-treated with Streptozocin] results in increased collagen fibril organization], in Myocytes, Cardiac (PMID 34391751)
- dapagliflozin inhibits the reaction [[Fructose co-treated with Dietary Fats] results in increased collagen fibril organization], in Kidney (PMID 32259528)
- [Dietary Fats co-treated with Dietary Sugars] results in increased collagen fibril organization, in Liver (PMID 33729641)
- [Dietary Fats co-treated with Fructose] results in increased collagen fibril organization, in Aorta (PMID 30343038)
- [Dietary Fats co-treated with Fructose] results in increased collagen fibril organization, in Kidney (PMID 34939712)
- [[Dietary Fats co-treated with Streptozocin] affects glomerular basement membrane development] which results in increased collagen fibril organization, in Kidney (PMID 31726037)
- [Dietary Fats co-treated with Streptozocin] affects the reaction [Ovalbumin results in increased collagen fibril organization], in Lung (PMID 36547818)
- [Dietary Fats co-treated with Streptozocin] results in increased collagen fibril organization, in Myocytes, Cardiac (PMID 34391751)
- [Dietary Fats co-treated with Streptozocin] results in increased collagen fibril organization, in Liver (PMID 34470562)
- Dietary Fats promotes the reaction [Permethrin results in increased collagen fibril organization], in Heart (PMID 34224971)
- Dietary Fats results in increased collagen fibril organization, in Heart (PMID 34224971)
- [Dietary Sugars co-treated with Dietary Fats co-treated with Streptozocin] results in increased collagen fibril organization, in Kidney (PMID 36510688)
- [Fructose co-treated with Dietary Fats] results in increased collagen fibril organization, in Kidney (PMID 32259528)
- [GJB1 protein affects the susceptibility to [Dietary Fats co-treated with Dimethylnitrosamine]] which affects collagen fibril organization, in Liver (PMID 32833043)
- Glyburide inhibits the reaction [[Dietary Sugars co-treated with Dietary Fats co-treated with Streptozocin] results in increased collagen fibril organization], in Kidney (PMID 36510688)
- iodopravadoline inhibits the reaction [caryophyllene inhibits the reaction [[Dietary Fats co-treated with Fructose] results in increased collagen fibril organization]], in Aorta (PMID 30343038)
- Permethrin promotes the reaction [Dietary Fats results in increased collagen fibril organization], in Heart (PMID 34224971)
- Pioglitazone inhibits the reaction [[Dietary Fats co-treated with Fructose] results in increased collagen fibril organization], in Aorta (PMID 30343038)
- allyl isothiocyanate inhibits the reaction [Dietary Fats results in increased creatine biosynthetic process], in Serum (PMID 30927557)
- allyl isothiocyanate inhibits the reaction [Streptozocin promotes the reaction [Dietary Fats results in increased creatine biosynthetic process]], in Serum (PMID 30927557)
- Dietary Fats results in increased creatine biosynthetic process, in Serum (PMID 30927557)
- Streptozocin promotes the reaction [Dietary Fats results in increased creatine biosynthetic process], in Serum (PMID 30927557)
- 4-(2-methylthiophenyl)-N-(1,2,3,4-tetrahydronaphthalen-1-yl)-1-piperazinehexanamide inhibits the reaction [Dietary Fats promotes the reaction [Isoproterenol results in increased creatine kinase activity]], in Serum (PMID 32329363)
- 4-(2-methylthiophenyl)-N-(1,2,3,4-tetrahydronaphthalen-1-yl)-1-piperazinehexanamide inhibits the reaction [Isoproterenol promotes the reaction [Dietary Fats results in increased creatine kinase activity]], in Serum (PMID 32329363)
- Atorvastatin inhibits the reaction [Dietary Fats promotes the reaction [Isoproterenol results in increased creatine kinase activity]], in Serum (PMID 32329363)
- Atorvastatin inhibits the reaction [Isoproterenol promotes the reaction [Dietary Fats results in increased creatine kinase activity]], in Serum (PMID 32329363)
- Dietary Fats promotes the reaction [Isoproterenol results in increased creatine kinase activity], in Serum (PMID 32329363)
- Dietary Fats results in increased creatine kinase activity, in Serum (PMID 32329363)
- Isoproterenol promotes the reaction [Dietary Fats results in increased creatine kinase activity], in Serum (PMID 32329363)
- SB 269970 inhibits the reaction [4-(2-methylthiophenyl)-N-(1,2,3,4-tetrahydronaphthalen-1-yl)-1-piperazinehexanamide inhibits the reaction [Dietary Fats promotes the reaction [Isoproterenol results in increased creatine kinase activity]]], in Serum (PMID 32329363)
- SB 269970 inhibits the reaction [4-(2-methylthiophenyl)-N-(1,2,3,4-tetrahydronaphthalen-1-yl)-1-piperazinehexanamide inhibits the reaction [Isoproterenol promotes the reaction [Dietary Fats results in increased creatine kinase activity]]], in Serum (PMID 32329363)
- SB 269970 promotes the reaction [Dietary Fats promotes the reaction [Isoproterenol results in increased creatine kinase activity]], in Serum (PMID 32329363)
- SB 269970 promotes the reaction [Isoproterenol promotes the reaction [Dietary Fats results in increased creatine kinase activity]], in Serum (PMID 32329363)
- 6-chloro-2,3,4,9-tetrahydro-1H-carbazole-1-carboxamide inhibits the reaction [[Dietary Fats affects creatinine metabolic process] which results in increased abundance of Creatinine], in Serum (PMID 31981641)
- agomelatine inhibits the reaction [Dietary Fats results in decreased creatinine metabolic process], in Plasma (PMID 34081941)
- agomelatine inhibits the reaction [[Dietary Fats results in decreased creatinine metabolic process] which results in increased abundance of Creatinine], in Plasma (PMID 34081941)
- [Atorvastatin co-treated with dapagliflozin] inhibits the reaction [[[Fructose co-treated with Dietary Fats] affects creatinine metabolic process] which results in increased abundance of Creatinine], in Serum (PMID 32259528)
- bisacurone inhibits the reaction [[[Dietary Sugars co-treated with Dietary Fats co-treated with Streptozocin] affects creatinine metabolic process] which results in increased abundance of Creatinine], in Serum (PMID 36510688)
- cobaltiprotoporphyrin inhibits the reaction [Dietary Fats results in decreased creatinine metabolic process], in Kidney (PMID 25959017)
- [dapagliflozin co-treated with Atorvastatin] inhibits the reaction [[[Dietary Fats co-treated with Fructose] affects creatinine metabolic process] which results in increased abundance of Creatinine], in Serum (PMID 34939712)
- dapagliflozin inhibits the reaction [[[Dietary Fats co-treated with Fructose] affects creatinine metabolic process] which results in increased abundance of Creatinine], in Serum (PMID 34939712)
- dapagliflozin inhibits the reaction [[[Dietary Fats co-treated with Streptozocin] affects creatinine metabolic process] which results in increased abundance of Creatinine], in Serum (PMID 34391751)
- dapagliflozin inhibits the reaction [[[Fructose co-treated with Dietary Fats] affects creatinine metabolic process] which results in increased abundance of Creatinine], in Serum (PMID 32259528)
- Dietary Fats affects creatinine metabolic process, in Serum (PMID 29441829, 31981641, 39828067)
- [Dietary Fats affects creatinine metabolic process] which results in increased abundance of Creatinine, in Serum (PMID 29441829, 31981641, 39828067)
- [Dietary Fats co-treated with Fructose] affects creatinine metabolic process, in Serum (PMID 34939712)
- [[Dietary Fats co-treated with Fructose] affects creatinine metabolic process] which results in increased abundance of Creatinine, in Serum (PMID 34939712)
- [Dietary Fats co-treated with Streptozocin] affects creatinine metabolic process, in Serum (PMID 29614383, 34391751)
- [[Dietary Fats co-treated with Streptozocin] affects creatinine metabolic process] which results in increased abundance of Creatinine, in Serum (PMID 34391751)
- Dietary Fats results in decreased creatinine metabolic process, in Kidney (PMID 25959017)
- Dietary Fats results in decreased creatinine metabolic process, in Plasma (PMID 27551045, 34081941)
- [Dietary Fats results in decreased creatinine metabolic process] which results in increased abundance of Creatinine, in Plasma (PMID 27551045, 34081941)
- [Dietary Sugars co-treated with Dietary Fats co-treated with Streptozocin] affects creatinine metabolic process, in Serum (PMID 36510688)
- [[Dietary Sugars co-treated with Dietary Fats co-treated with Streptozocin] affects creatinine metabolic process] which results in increased abundance of Creatinine, in Serum (PMID 36510688)
- [Fructose co-treated with Dietary Fats] affects creatinine metabolic process, in Serum (PMID 32259528)
- [[Fructose co-treated with Dietary Fats] affects creatinine metabolic process] which results in increased abundance of Creatinine, in Serum (PMID 32259528)
- Glyburide inhibits the reaction [[[Dietary Sugars co-treated with Dietary Fats co-treated with Streptozocin] affects creatinine metabolic process] which results in increased abundance of Creatinine], in Serum (PMID 36510688)
- hesperetin inhibits the reaction [[[Streptozocin co-treated with Dietary Fats] affects creatinine metabolic process] which results in increased abundance of Creatinine], in Serum (PMID 34922902)
- Metformin inhibits the reaction [[Dietary Fats co-treated with Streptozocin] affects creatinine metabolic process], in Serum (PMID 29614383)
- Metformin inhibits the reaction [Dietary Fats results in decreased creatinine metabolic process], in Plasma (PMID 27551045)
- Metformin inhibits the reaction [[Dietary Fats results in decreased creatinine metabolic process] which results in increased abundance of Creatinine], in Plasma (PMID 27551045)
- Plant Extracts inhibits the reaction [[Dietary Fats co-treated with Streptozocin] affects creatinine metabolic process], in Serum (PMID 29614383)
- Plant Extracts inhibits the reaction [[[Streptozocin co-treated with Dietary Fats] affects creatinine metabolic process] which results in increased abundance of Creatinine], in Serum (PMID 34922902)
- Quercetin inhibits the reaction [[[Streptozocin co-treated with Dietary Fats] affects creatinine metabolic process] which results in increased abundance of Creatinine], in Serum (PMID 34922902)
- [Rosiglitazone co-treated with Dietary Fats] affects creatinine metabolic process, in Serum (PMID 29441829)
- [[Rosiglitazone co-treated with Dietary Fats] affects creatinine metabolic process] which results in increased abundance of Creatinine, in Serum (PMID 29441829)
- Rosiglitazone inhibits the reaction [[[Streptozocin co-treated with Dietary Fats] affects creatinine metabolic process] which results in increased abundance of Creatine], in Serum (PMID 29441829)
- [Streptozocin co-treated with Dietary Fats] affects creatinine metabolic process, in Serum (PMID 29441829, 34922902, 37054934)
- [[Streptozocin co-treated with Dietary Fats] affects creatinine metabolic process] which results in increased abundance of Creatine, in Serum (PMID 29441829)
- [[Streptozocin co-treated with Dietary Fats] affects creatinine metabolic process] which results in increased abundance of Creatinine, in Serum (PMID 34922902, 37054934)
- tin protoporphyrin IX inhibits the reaction [cobaltiprotoporphyrin inhibits the reaction [Dietary Fats results in decreased creatinine metabolic process]], in Kidney (PMID 25959017)
- Vildagliptin inhibits the reaction [Dietary Fats results in decreased creatinine metabolic process], in Plasma (PMID 34081941)
- Vildagliptin inhibits the reaction [[Dietary Fats results in decreased creatinine metabolic process] which results in increased abundance of Creatinine], in Plasma (PMID 34081941)
- [Dietary Fats co-treated with Dietary Sucrose] results in increased detection of glucose, in Plasma (PMID 22648174)
- Dietary Fats inhibits the reaction [Glucose results in increased detection of glucose], in Hypothalamus (PMID 29374061)
- LDHA protein affects the reaction [LEP protein inhibits the reaction [Dietary Fats inhibits the reaction [Glucose results in increased detection of glucose]]], in Hypothalamus (PMID 29374061)
- LEP protein inhibits the reaction [Dietary Fats inhibits the reaction [Glucose results in increased detection of glucose]], in Hypothalamus (PMID 29374061)
- bisacurone inhibits the reaction [[[Dietary Sugars co-treated with [Dietary Fats results in increased abundance of Streptozocin]] results in increased detection of oxidative stress] which results in increased abundance of Malondialdehyde], in Kidney (PMID 36510688)
- [Dietary Fats co-treated with Dust] affects detection of oxidative stress, in Liver (PMID 34745924)
- [[Dietary Fats co-treated with Dust] affects detection of oxidative stress] which affects the abundance of Malondialdehyde, in Liver (PMID 34745924)
- [Dietary Fats co-treated with Fructose] results in increased detection of oxidative stress, in Liver (PMID 26327248)
- [Dietary Fats co-treated with Fructose] results in increased detection of oxidative stress, in Kidney (PMID 26327248)
- [Dietary Fats co-treated with Sucrose] results in increased detection of oxidative stress, in Kidney (PMID 39986364)
- [[Dietary Fats co-treated with Sucrose] results in increased detection of oxidative stress] which results in increased abundance of Lipid Peroxides, in Kidney (PMID 39986364)
- [[Dietary Fats co-treated with Sucrose] results in increased detection of oxidative stress] which results in increased abundance of Malondialdehyde, in Kidney (PMID 39986364)
- [[Dietary Fats co-treated with Sucrose] results in increased detection of oxidative stress] which results in increased abundance of Thiobarbituric Acid Reactive Substances, in Kidney (PMID 39986364)
- Dietary Fats promotes the reaction [[Permethrin results in increased detection of oxidative stress] which results in decreased abundance of Glutathione], in Heart (PMID 34224971)
- Dietary Fats promotes the reaction [[Permethrin results in increased detection of oxidative stress] which results in increased abundance of Malondialdehyde], in Heart (PMID 34224971)
- Dietary Fats promotes the reaction [[Permethrin results in increased detection of oxidative stress] which results in increased abundance of Reactive Oxygen Species], in Heart (PMID 34224971)
- Dietary Fats promotes the reaction [[Permethrin results in increased detection of oxidative stress] which results in increased protein oxidation], in Heart (PMID 34224971)
- Dietary Fats results in increased detection of oxidative stress, in Heart (PMID 34224971, 39265715)
- [Dietary Fats results in increased detection of oxidative stress] which results in decreased abundance of Glutathione, in Heart (PMID 34224971)
- [Dietary Fats results in increased detection of oxidative stress] which results in increased abundance of 4-hydroxy-2-nonenal, in Heart (PMID 39265715)
- [Dietary Fats results in increased detection of oxidative stress] which results in increased abundance of Malondialdehyde, in Heart (PMID 34224971)
- [Dietary Fats results in increased detection of oxidative stress] which results in increased abundance of Reactive Oxygen Species, in Heart (PMID 34224971)
- [Dietary Fats results in increased detection of oxidative stress] which results in increased protein oxidation, in Heart (PMID 34224971)
- [Dietary Sugars co-treated with Dietary Fats co-treated with Streptozocin] results in increased detection of oxidative stress, in Kidney (PMID 36510688)
- [[Dietary Sugars co-treated with [Dietary Fats results in increased abundance of Streptozocin]] results in increased detection of oxidative stress] which results in increased abundance of Malondialdehyde, in Kidney (PMID 36510688)
- Finasteride inhibits the reaction [[Dietary Fats results in increased detection of oxidative stress] which results in increased abundance of 4-hydroxy-2-nonenal], in Heart (PMID 39265715)
- Gallic Acid affects the reaction [[[Dietary Fats co-treated with Dust] affects detection of oxidative stress] which affects the abundance of Malondialdehyde], in Liver (PMID 34745924)
- gamma-sitosterol inhibits the reaction [[[Dietary Fats co-treated with Sucrose] results in increased detection of oxidative stress] which results in increased abundance of Lipid Peroxides], in Kidney (PMID 39986364)
- gamma-sitosterol inhibits the reaction [[[Dietary Fats co-treated with Sucrose] results in increased detection of oxidative stress] which results in increased abundance of Malondialdehyde], in Kidney (PMID 39986364)
- gamma-sitosterol inhibits the reaction [[[Dietary Fats co-treated with Sucrose] results in increased detection of oxidative stress] which results in increased abundance of Thiobarbituric Acid Reactive Substances], in Kidney (PMID 39986364)
- Glyburide inhibits the reaction [[[Dietary Sugars co-treated with [Dietary Fats results in increased abundance of Streptozocin]] results in increased detection of oxidative stress] which results in increased abundance of Malondialdehyde], in Kidney (PMID 36510688)
- hesperetin inhibits the reaction [[[Streptozocin co-treated with Dietary Fats] results in increased detection of oxidative stress] which results in decreased abundance of Glutathione], in Kidney (PMID 34922902)
- hesperetin inhibits the reaction [[[Streptozocin co-treated with Dietary Fats] results in increased detection of oxidative stress] which results in increased abundance of Thiobarbituric Acid Reactive Substances], in Kidney (PMID 34922902)
- Metformin inhibits the reaction [[[Dietary Fats co-treated with Sucrose] results in increased detection of oxidative stress] which results in increased abundance of Lipid Peroxides], in Kidney (PMID 39986364)
- Metformin inhibits the reaction [[[Dietary Fats co-treated with Sucrose] results in increased detection of oxidative stress] which results in increased abundance of Malondialdehyde], in Kidney (PMID 39986364)
- Metformin inhibits the reaction [[[Dietary Fats co-treated with Sucrose] results in increased detection of oxidative stress] which results in increased abundance of Thiobarbituric Acid Reactive Substances], in Kidney (PMID 39986364)
- Permethrin promotes the reaction [[Dietary Fats results in increased detection of oxidative stress] which results in decreased abundance of Glutathione], in Heart (PMID 34224971)
- Permethrin promotes the reaction [[Dietary Fats results in increased detection of oxidative stress] which results in increased abundance of Malondialdehyde], in Heart (PMID 34224971)
- Permethrin promotes the reaction [[Dietary Fats results in increased detection of oxidative stress] which results in increased abundance of Reactive Oxygen Species], in Heart (PMID 34224971)
- Permethrin promotes the reaction [[Dietary Fats results in increased detection of oxidative stress] which results in increased protein oxidation], in Heart (PMID 34224971)
- Plant Extracts inhibits the reaction [[[Streptozocin co-treated with Dietary Fats] results in increased detection of oxidative stress] which results in decreased abundance of Glutathione], in Kidney (PMID 34922902)
- Plant Extracts inhibits the reaction [[[Streptozocin co-treated with Dietary Fats] results in increased detection of oxidative stress] which results in increased abundance of Thiobarbituric Acid Reactive Substances], in Kidney (PMID 34922902)
- Quercetin inhibits the reaction [[[Streptozocin co-treated with Dietary Fats] results in increased detection of oxidative stress] which results in decreased abundance of Glutathione], in Kidney (PMID 34922902)
- Quercetin inhibits the reaction [[[Streptozocin co-treated with Dietary Fats] results in increased detection of oxidative stress] which results in increased abundance of Thiobarbituric Acid Reactive Substances], in Kidney (PMID 34922902)
- [Streptozocin co-treated with Dietary Fats] results in increased detection of oxidative stress, in Kidney (PMID 34922902)
- [Streptozocin co-treated with Dietary Fats] results in increased detection of oxidative stress (PMID 32495657)
- [[Streptozocin co-treated with Dietary Fats] results in increased detection of oxidative stress] which results in decreased abundance of Glutathione, in Kidney (PMID 34922902)
- [[Streptozocin co-treated with Dietary Fats] results in increased detection of oxidative stress] which results in increased abundance of Thiobarbituric Acid Reactive Substances, in Kidney (PMID 34922902)
